MNXR180132: TR_met529_c_p

Reaction: N-acetyl-L-glutamate 5-semialdehyde [side 1] = N-acetyl-L-glutamate 5-semialdehyde [side 2]
Mass and charge balanced. Transport between compartments.
Compounds:
- N-acetyl-L-glutamate 5-semialdehyde (MNXM1062; chebi:29123), C7H10NO4, charge -1, SMILES CC(=O)N[C@@H](CCC=O)C(=O)[O-]

The same reaction in each source database:
- ModelSEED rxn32284 (TR_met529_c_p): 2-Acetamido-5-oxopentanoate [inside] = 2-Acetamido-5-oxopentanoate [outside]
